Organism: Schizosaccharomyces pombe
Source: iPTMnet
Note: the organism is that of the substrates

Substrates (phosphorylation sites) (1):
- dna2 (DNA replication endonuclease-helicase Dna2): S219 (UniProt); PMID 22682245

Enzyme: CHEK2
